Curated chemical-gene interactions, Comparative Toxicogenomics Database
Organism: Isonychia

The compound results in increased activity of protein:
- CAT (PMID 19245039)

Compound: Mercury (MeSH D008628)
